MNXR203516: reaction in the MetaNetX namespace

Reaction: UDP (MNXM1102128) + exophillate (MNXM1411939) + H(+) (MNXM1) = UDP-alpha-D-glucose (MNXM1364019) + exophillate aglycone (MNXM1411938)
Mass and charge balanced.
Compounds:
- UDP (MNXM1102128; chebi:58223), C9H11N2O12P2, charge -3, SMILES O=C1C=CN([C@@H]2O[C@H](COP(=O)([O-])OP(=O)([O-])[O-])[C@@H](O)[C@H]2O)C(=O)N1
- exophillate (MNXM1411939; chebi:232029), C38H55O12, charge -1, SMILES CCCCCCCCCC1=C(C(=O)[O-])C(O)=CC(OC(=O)C2=C(CCCCCCCCC)C=C(O)C=C2O[C@@H]2O[C@H](CO)[C@@H](O)[C@H](O)[C@H]2O)=C1
- H(+) (MNXM1; mnx:PROTON), H, charge 1, SMILES [H+]
- UDP-alpha-D-glucose (MNXM1364019; chebi:58885), C15H22N2O17P2, charge -2, SMILES O=C1C=CN([C@@H]2O[C@H](COP(=O)([O-])OP(=O)([O-])O[C@H]3O[C@H](CO)[C@@H](O)[C@H](O)[C@H]3O)[C@@H](O)[C@H]2O)C(=O)N1
- exophillate aglycone (MNXM1411938; chebi:232028), C32H45O7, charge -1, SMILES CCCCCCCCCC1=C(C(=O)[O-])C(O)=CC(OC(=O)C2=C(CCCCCCCCC)C=C(O)C=C2O)=C1

The same reaction in each source database:
- Rhea 82179: exophillate aglycone + UDP-alpha-D-glucose = exophillate + UDP + H(+)
